FKBP1A (Homo sapiens): relations recorded in HumanCyc
Pathway Commons derived these pairs by rule from the database's reactions. Any PMIDs belong to those reactions, and may not test the pair.

FKBP1A controls consumption of peptidylproline (omega=180).
FKBP1A controls production of peptidylproline (omega=0).